Signalling pathways involved in ccRCC
Renal Cell Carcinoma: Molecular Aspects. Aman Kumar, et al. Indian J Clin Biochem. 2018 Jul;33(3):246-254. PMC6052717, F2

Signalling pathways involved in ccRCC. Increased growth factors and their receptors lead to activation of downstream MAPK, mTOR and NF-κB signalling pathways. Activation of RAS/MEK/ERK pathway (shown in green) through its downstream effector proteins (c-myc, CREB) leads to increased cell proliferation and migration. PI3k/AKT/mTORC pathway (shown in blue) activation enhances the cellular translation by targeting S6K1 and ribosomal synthesis. PTEN, a mTOR pathway inhibitor is present in decreased amount in ccRCC. However, Galectin1, mTOR pathway enhancer, has an increased expression. Apart from this, both the pathways also increase HIF-α, thus promoting tumor progression. NF-κB pathway is also activated by TGF-α which further enhances tumor growth and inflammation. Also, reactivation of sonic hedgehog signalling (SHH) pathway, (through its effectors Smo and Gli proteins) results in increased cell proliferation and migration. Besides the above pathways, increased MMPs, found in ccRCC matrix, cleaves HAVCR/KIM-1 protein, expressed on tumor cell surface. Globular KIM-1 binds to its receptor and activated IL6 production which on binding to its receptor (gp80) activated the STAT3 signalling pathway. STAT3 apart from directly activating tumor promoter genes also binds cooperatively to HIF-α to enhance the production of HIF-α target genes. GRIM19, a STAT3 inhibitor (which binds STAT3 and restricts it to the perinuclear space), is also downregulated in ccRCC. MAPK (mitogen activated protein kinase), RAS (rat sarcoma), MEK (MAP/ERK kinase), ERK (extracellular receptor kinase), MNK (MAPK-interacting protein kinase), CREB (cAMP response element binding protein), PI3K (phosphatidylinositol 3-OH kinase), AKT also known as protein kinase B (PKB), mTORC (mammalian target of rapamycin complex), PTEN (phosphatase and tensin homologue), HIF (hypoxia inducible factor), NFκB (nuclear factor kappa light chain enhancer of activated B cells), Smo (smoothened), Gli (glioma associated oncogene), MMP (matrix metalloproteinase), STAT3 (signal transducer and activator of transcription 3), HAVCR/KIM-1 (Hepatitis A virus receptor/kidney injury molecule1), GRIM19 (gene associated with retinoid interferon induced mortality 19)

Text mining of the figure suggests these Homo sapiens genes: IL6, SMO, STAT3
